Leukocyte recruitment/activation leads to Increase, Hepatic stellate cell activation
Key event relationship 1778, AOP-Wiki
Upstream event: Leukocyte recruitment/activation
Downstream event: Increase, Hepatic stellate cell activation

Taxa (evidence): human, mouse, rat
Life stages: All life stages
Sex: Unspecific

Part of:
- Endocytic lysosomal uptake leading to liver fibrosis (AOP 144)

Description:
During hepatic injury quiescent hepatic stellate cells (HSCs) undergo activation which is associated with proliferation, increased contractile activity, fibrogenesis, changes in matrix protease activity, loss of intracellular retinoid storage, production of cytokines, and phenotypic transformation (Friedmann, 2000).
Different inflammatory cells activate HSCs to secrete collagen (Casini et al., 1997). Factors that promote activation of HSC include the cytokines, TNF-α and TGF-β (Bachem et al., 1993), endothelin-l (ET-1) (Rockey and Chung, 1996) and oxidative stress (Lee et al., 1995).
TGF-β is considered the most powerful mediator of HSC activation in vitro and in vivo (Friedmann, 2000; Bataller and Brenner, 2005). TGF-β triggers phenotypical HSC activation by paracrine and autocrine action, and induces collagen I expression and α-smooth muscle actin (α-SMA) stress fiber organization (Gressner et al., 2002; Dooley et al., 2003). TGF-β binds to heteromeric transmembrane receptors, including TβRI and TβRII (Heldin et al., 1997). Binding to TβRII triggers heteromerization with and transphosphorylation of TβRI. The signal is then propagated through phosphorylation of receptor associated Smad2 and Smad3 and their oligomerization with the common mediator Smad4. Complexes of phosphorylated Smad2 or 3 and Smad4 translocate into the nucleus, where they modulate the transcription of target genes, including those encoding extracellular matrix components (ECM) components (Piek et al., 1999; Miyazono et al., 2000; Moustakas et al., 2001). IFN-γ suppresses TGF-β and PDGF-dependent signalling pathways (Fujita et al., 2006).
IL-33 is released by stressed hepatocytes and attracts type 2 innate lymphoid cells (ILC2), which trigger the profibrogenic activation of HSCs via mediators such as IL-13 (McHedlidze et al., 2013; Heymann and Tacke, 2016). The binding of IL-33 to ST2 receptor activates NF-kB and mitogen activated protein kinases (MAPKs) and drives the production of pro-inflammatory and Th2 associated cytokines (Schmitz et al., 2005), which resulted in the stimulation of α-SMA and collagen expression in HSCs (Tan et al., 2018).
IL-13 indirectly activates TGF-β by upregulating the expression of matrix metalloproteinases (MMPs) that cleave the LAP–TGF-β1 complex (Lee et al., 2001; Lanone et al., 2002). Also, IL-13 has been reported to directly induce production of TGF-β1 in HSCs during liver fibrosis (Shimamura et al., 2008). When treating HSCs with IL-13 and performing a time-course analysis, a time-dependent activation of Smad proteins was observed (Liu et al., 2011).
TNF-α stimulated both p38 MAPK and JNK activity in a time-dependent manner, same as ET-1. However, TGF-β had no significant stimulatory effect on either of these MAPKs. The addition of p38 MAPK inhibitor pyridinyl imidazole derivative SB202190 resulted in reduction of α-SMA, indicator of activated HSC (Reeves et al., 2000)
Oxidative stress enhanced activation of HSCs and collagen synthesis in them, whereas antioxidants stopped the stimulatory effect of free radicals (Lee et al., 1995; Svegliati-Baroni et al., 2001). Oxidative stress molecules, such as superoxide, hydrogen peroxide, hydroxyl radicals, may be derived from hepatocytes, activated KCs, other inflammatory cells and HSCs (Natarajan et al., 2006; Kisseleva and Brenner, 2007; Lee and Friedman, 2011).
Liver-infiltrating CD14+ CD16+ monocytes secrete high levels of chemokines (such as CCL1, CCL2, CCL3, CCL5), cytokines (IL-1α, IL-1β, IL-6, IL-13, IL-16, TNF-α and macrophage migration inhibitory factor), growth factors (granulocyte colony-stimulating factor and granulocyte-macrophage colony-stimulating factor) and can efficiently activate primary HSC in vitro (Liaskou et al., 2013; Zimmermann et al., 2010).
Neutrophils may activate HSCs through matrix degradation, secreting compounds like elastase, which then degrades laminin, an extracellular matrix protein in normal liver that is critical for keeping stellate cells in a quiescent state (Friedman et al., 1989). Neutrophil-derived reactive oxygen species (ROS) significantly stimulated procollagen type I accumulation in the HSC culture medium, while the addition of vitamin E or SOD impaired the ROS stimulated stimulation of procollagen I (Casini et al., 1997).
Macrophages are primary source of TGF-β1 in the fibrotic liver (Bataller and Brenner, 2009). Macrophages release several pro-inflammatory cytokines like TNF-α or IL-1 (Tacke and Zimmermann, 2014), which activate the transcription factor NF-kB in HSC and promote the survival of activated HSC (Pradere et al., 2013).
Kupffer cells, liver resident macrophages, after their activation, activate HSC via mechanisms that involve the potent profibrotic cytokines like TGF-β and platelet derived growth factor (PDGF), and ROS (Karlmark et al., 2008; Bataller and Brenner, 2009; Bataller and Lemon, 2012). Apart from directly stimulating matrix-secreting HSC, hepatic macrophages may aggravate scarring by promoting HSC survival via IL-1 and TNF-α induced NF-kB activation (Pradere et al., 2013). Beside resident macrophages, infiltration of macrophages from blood is essential for liver fibrogenesis (Duffield et al., 2005; Imamura et al., 2005).
Th2 cell– derived cytokines, IL-4, IL-5, IL-13, can enhance fibrosis progression by stimulating TGF-β production in macrophages and by direct effects on HSCs (Wynn, 2004).
DCs have a minor contribution to NF-kB activation (Pradere et al., 2013).
NKT cells were also found to promote liver fibrogenesis in vivo, likely by releasing pro-inflammatory cytokines and activating HSCs (Wehr et al., 2013; Syn et al., 2012). However, there are also studies demonstrating that NKT cells may exert antifibrotic actions, because they can, under certain conditions, also kill HSC and produce IFN-γ, like NK cells (Gao et al., 2013; Park et al., 2009).
Signalling pathways for HSC activation include, for example, NF-kB that is involved in HSC activation upon lipopolysaccharide (LPS) or TLR4 stimulation or ATP induced cytosolic Ca2+ influx via purinergic signalling receptors (Dranoff et al., 2004). The activation of TLR4 receptor in HSC downregulates TGF-β pseudoreceptor BAMBI and sensitizes these cells for TGF-β, resulting in increased ECM production by HSCs and fibrosis (Seki et al., 2007).
Activated HSCs secrete inflammatory chemokines, express cell adhesion molecules, and modulate the activation of lymphocytes (Vinas et al., 2003). Therefore, a vicious circle in which inflammatory and fibrogenic cells stimulate each other is likely to occur (Maher, 2001).

Biological plausibility:
The recruitment of immune cells from the circulation into the injured tissue is the key mechanism during fibrogenesis in the liver (Heymann and Tacke, 2016).

Empirical evidence:
Upon stimulation, Th1 cells produce interferon-gamma, which is antifibrogenic in liver. C57BL/6 mice contain primarily Th1 cells. Thus, the weak response to CCl4 in these mice is consistent with an interferon effect. In contrast, BALB/c mice have primarily Th2 lymphocytes. Th2 cells produce IL-4, which induces TGF-β. Both of these cytokines are profibrogenic in liver, which explains why BALB/c mice display enhanced fibrosis in response to CCl4 in comparison with C57BL/6 mice (Maher, 1999).
In vivo data from Karlmark et al., 2009 suggested that intrahepatic CD11bF4/80 monocyte-derived cells, same as liver resident macrophages, produce TGF-β1 and thereby directly activate HSCs. This was confirmed in an in vitro experiment, in which only intrahepatic recruited monocytes could readily activate HSCs in a TGF-β–dependent manner.
There is strong evidence that the blockade of TGF-β alone is sufficient to completely block experimental fibrogenesis in liver (reviwed in Gressner et al., 2002).
Overexpression of Smad7, a natural antagonist of TGF-β signalling, prevents activation of HSCs and liver fibrosis in rats (Dooley et al., 2003).
The activation of HSC by CD14 + CD16+ monocytes could be partially blocked by anti- TGF-β antibodies (Zimmermann et al., 2010).
In rats receiving CCl4, HSC activation correlates temporally and spatially with superoxide production (Montosi et al., 1998).
Macrophage depletion by administration of diphtheria toxin intraperitoneally or intravenous led to a significant reduction in the number of HSCs (Duffield et al., 2005).
After bile duct ligation, Kupffer cell–depleted mice showed almost complete suppression of HSC activation and fibrosis (Seki et al., 2007).
Liver injury caused by ischemia and reperfusion, along with TNF-α, CXCL1, and endothelin-A receptor expression, was significantly decreased in HSC-depleted mice compared with controls, with decreased neutrophil infiltration and parenchymal cell death. This suggests that HSCs are involved in hepatic production of CXCL1 and contribute to neutrophil recruitment (Stewart et al., 2014).
Important evidence that HSCs produce chemoattractant is that MCP-1 mRNA was clearly co-distributed with cells expressing α-SMA, a marker of activated HSCs (Marra et al., 1998).

Quantitative understanding:
Even though many studies claim that TGF-β is the major activating factor for HSCs, one study showed that TGF-β is not an activating factor for HSC, but that more likely it is required for the activated HSCs to survive (Imamura et al., 2005).

Taxonomic applicability:
Human (Zimmermann et al., 2010; Liaskou et al., 2013)
Mouse (Seki et al., 2007; Gäbele et al., 2009; Pradere et al., 2013; McHedlidze et al., 2014)
Rat (Reeves et al., 2000; Duffield et al., 2005; Imamura et al., 2005)

References:
Bachem MG, Sell KM, Melchior R, Kropf J, Eller T, Gressner AM. Tumor necrosis factor alpha (TNFa) and transforming growth factor pl (TGF/31) stimulate fibronectin synthesis and the transdifferentiation of fat-storing cells in the rat liver into myofibroblasts. Virchows Archiv B Cell Path (1993) 63: 123-30.
Bataller R, Brenner DA. Liver fibrosis. J Clin Invest (2005) 115:209-218.
Bataller R, Lemon SM. Fueling fibrosis in chronic hepatitis C. Proc Natl Acad Sci U S A. (2012) 109:14293–4.
Casini A, Ceni E, Salzano R, Biondi P, Parola M, Galli A, Foschi M, Caligiuri A, Pinzani M, Surrenti C. Neutrophil-derived superoxide anion induces lipid peroxidation and stimulates collagen synthesis in human hepatic stellate cells: role of nitric oxide. Hepatology. (1997) 25:361–367.
Dooley S, Hamzavi J, Breitkopf K, Wiercinska E, Said HM, Lorenzen J, Ten Dijke P, Gressner AM. Smad7 prevents activation of hepatic stellate cells and liver fibrosis in rats. Gastroenterology (2003) 125: 178–191.
Dranoff JA, Ogawa M, Kruglov EA, Gaça MD, Sévigny J, Robson SC, Wells RG. Expression of P2Y nucleotide receptors and ectonucleotidases in quiescent and activated rat hepatic stellate cells. Am J Physiol Gastrointest Liver Physiol (2004) 287:G417-24.
Duffield JS, Forbes SJ, Constandinou CM, Clay S, Partolina M, Vuthoori S, Wu S, Lang R, Iredale JP. Selective depletion of macrophages reveals distinct, opposing roles during liver injury and repair. J Clin Invest (2005) 115:56-65.
Friedman SL, Roll FJ, Boyles J, Arenson DM, Bissell D. Maintenance of differentiated phenotype of cultured rat hepatic lipocytes by basement membrane matrix. J Biol Chem (1989) 264:10756-10762.
Friedman SL. Molecular regulation of hepatic fibrosis, an integrated cellular response to tissue injury. J Biol Chem (2000) 275:2247-2250.
Fujita T, Maesawa C, Oikawa K, Nitta H, Wakabayashi G, Masuda T. Interferon-gamma down regulates expression of tumor necrosis factor-alpha converting enzyme/a disintegrin and metalloproteinase 17 in activated hepatic stellate cells of rats. Int J Mol Med (2006) 17:605-16.
Gao B, Radaeva S. Natural killer and natural killer T cells in liver fibrosis. Biochim Biophys Acta (2013) 1832:1061-9.
Gäbele E, Froh M, Arteel GE, Uesugi T, Hellerbrand C, Schölmerich J, Brenner DA, Thurman RG, Rippeb RA. TNFalpha is required for cholestasis-induced liver fibrosis in the mouse. Biochem Biophys Res Commun. (2008) 378(3):348-53.
Gressner AM, Weiskirchen R, Breitkopf K, Dooley S. Roles of TGF-β in hepatic fibrosis. Front. Biosci. (2002) 7: d793–807.
Heldin CH, Miyazono K, ten Dijke P. TGF-β signalling from cell membrane to nucleus through SMAD proteins. Nature (1997) 390:465-471.
Heymann F, Tacke F. Immunology in the liver–from homeostasis to disease. Nat Rev Gastroenterol Hepatol (2016) 13: 88–110.
Imamura M, Ogawa T, Sasaguri Y, Chayama K, Ueno H. Suppression of macrophage infiltration inhibits activation of hepatic stellate cells and liver fibrogenesis in rats. Gastroenterology (2005) 128:138-146.
Karlmark KR, Wasmuth HE, Trautwein C, Tacke F. Chemokine-directed immune cell infiltration in acute and chronic liver disease. Expert Rev Gastroenterol Hepatol (2008) 2:233-242.
Karlmark KR, Weiskirchen R, Zimmermann HW, Gassler N, Ginhoux F, Weber C, Merad M, Luedde T, Trautwein C, Tacke F. Hepatic recruitment of the inflammatory Gr1+ monocyte subset upon liver injury promotes hepatic fibrosis. Hepatology (2009) 50:261-74.
Kisseleva T, Brenner DA. Role of hepatic stellate cells in fibrogenesis and the reversal of fibrosis. J Gastroenterol Hepatol (2007) 22(Suppl 1):S73–S78.
Lanone S, Zheng T, Zhu Z, Liu W, Lee CG, Ma B, Chen Q, Homer RJ, Wang J, Rabach LA, Rabach ME, Shipley JM, Shapiro SD, Senior RM, Elias JA. Overlapping and enzyme-specific contributions of matrix metalloproteinases-9 and-12 in IL-13-induced inflammation and remodeling. J. Clin. Invest (2002) 110:463–474.
Lee KS, Buck M, Houglum K, Chojkier M. Activation of hepatic stellate cells by TGF alpha and collagen type I is mediated by oxidative stress through c-myb expression. J Clin Invest (1995) 96: 2461-8.
Lee CG, Homer RJ, Zhu Z, Lanone S, Wang X, KOteliansky V, Shipley M, Gotwals P, Noble P, Chen Q, Senior RM, Eliasa JA. Interleukin-13 induces tissue fibrosis by selectively stimulating and activating transforming growth factor beta(1). J Exp Med. (2001) 194(6):809-21.
Lee UE, Friedman SL. Mechanisms of hepatic fibrogenesis. Best Pract Res Clin Gastroenterol (2011) 25:195–206.
Liaskou E, Zimmermann HW, Li KK, Oo YH, Suresh S, Stamataki Z, Qureshi O, Lalor PF, Shaw J, Syn WK, Curbishley SM, Adams DH. Monocyte subsets in human liver disease show distinct phenotypic and functional characteristics. Hepatology (2013) 57:385-98.
Liu Y, Meyer C, Müller A, Herweck F, Li Q, Müllenbach R, Mertens PR, Dooley S, Weng HL. IL-13 induces connective tissue growth factor in rat hepatic stellate cells via TGF-β-independent Smad signaling. J Immunol. (2011) 187(5): 2814–2823.
Maher JJ. Leukocytes as modulators of stellate cell activation. Alcohol Clin Exp Res. (1999) 23(5): 917–921.
Maher JJ. Interactions between hepatic stellate cells and the immune system. Semin. Liver Dis. (2001) 21:417–426.
Marra F, DeFranco R, Grappone C, Milani S, Pastacaldi S, Pinzani M, Romanelli RG, Laffi G, Gentilini P. Increased expression of monocyte chemotactic protein-1 during active hepatic fibrogenesis: correlation with monocyte infiltration. Am J Pathol. (1998) 152(2): 423–430.
McHedlidze T, Waldner M, Zopf S, Walker J, Rankin AL, Schuchmann M, Voehringer D, McKenzie AN, Neurath MF, Pflanz S, Wirtz S. Interleukin-33-dependent innate lymphoid cells mediate hepatic fibrosis. Immunity (2013) 39: 357–371.
Miyazono K, ten Dijke P, Heldin CH. TGF-β signalling by Smad proteins. Adv Immunol (2000) 75:115-157.
Montosi G, Garuti C, Iannone A, Pietrangelo A. Spatial and temporal dynamics of hepatic stellate cell activation during oxidant-stress-induced fibrogenesis. Am J Pathol (1998) 152: 1319-1326.
Moustakas A, Souchelnytskyi S, Heldin CH. Smad regulation in TGF-beta signal transduction. J. Cell Sci. (2001) 114: 4359–4369.
Natarajan SK, Thomas S, Ramamoorthy P, Basivireddy J, Pulimood AB, Ramachandran A, Balasubramanian KA. Oxidative stress in the development of liver cirrhosis: a comparison of two different experimental models. J Gastroenterol Hepatol. (2006) 21(6): 947–957.
Park O, Jeong WI, Wang L, Wang H, Lian ZX, Gershwin ME, Gao B. Diverse roles of invariant natural killer T cells in liver injury and fibrosis induced by carbon tetrachloride. Hepatology (2009) 49:1683 94.
Piek E, Heldin CH, ten Dijke P. Specificity, diversity, and regulation in TGF-beta superfamily signaling. FASEB J (1999) 13:2105-2124.
Pradere JP, Kluwe J, De Minicis S, Jiao JJ, Gwak GY, Dapito DH, Jang MK, Guenther ND, Mederacke I, Friedman R, Dragomir AC, Aloman C, Schwabe RF. Hepatic macrophages but not dendritic cells contribute to liver fibrosis by promoting the survival of activated hepatic stellate cells in mice. Hepatology (2013) 58:1461–1473.
Reeves HL, Dack CL, Peak M, Burt AD, Day CP. Stress-activated protein kinases in the activation of rat hepatic stellate cells in culture. J Hepatol. (2000), 32: 465-472.
Rockey DC, Chung JJ. Endothelin antagonism in experimental hepatic fibrosis: implications for endothelin in the pathogenesis of wound healing. J Clin Invest (1996) 98: 1381-8.
Schmitz J, Owyang A, Oldham E, Song Y, Murphy E, McClanahan TK, Zurawski G, Moshrefi M, Qin J, Li X, Gorman DM, Bazan JF, Kastelein RA. IL-33, an interleukin-1-like cytokine that signals via the IL-1 receptor-related protein ST2 and induces T helper type 2-associated cytokines. Immunity (2005) 23: 479–490.
Seki E, De Minicis S, Osterreicher CH, Kluwe J, Osawa Y, Brenner DA, Schwabe RF. TLR4 enhances TGF-beta signaling and hepatic fibrosis. Nat Med. (2007) 13:1324–32.
Shimamura T, Fujisawa T, Husain SR, Kioi M, Nakajima A, Puri RK. Novel role of IL-13 in fibrosis induced by nonalcoholic steatohepatitis and its amelioration by IL-13R-directed cytotoxin in a rat model. J. Immunol. (2008) 181: 4656–4665.
Stewart RK, Dangi A, Huang C, Murase N, Kimura S, Stolz DB, Wilson GC, Lentsch AB, Gandhi CR. A novel mouse model of depletion of stellate cells clarifies their role in ischemia/reperfusion- and endotoxin-induced acute liver injury. J Hepatol. (2014) 60:298–305.
Svegliati-Baroni G, Saccomanno S, van Goor H, Jansen P, Benedetti A, Moshage H. Involvement of reactive oxygen species and nitric oxide radicals in activation and proliferation of rat hepatic stellate cells. Liver (2001) 21, 1-12.
Syn WK, Agboola KM, Swiderska M, Michelotti GA, Liaskou E, Pang H, Xie G, Philips G, Chan IS, Karaca GF, Pereira Tde A, Chen Y, Mi Z, Kuo PC, Choi SS, Guy CD, Abdelmalek MF, Diehl AM. NKT associated hedgehog and osteopontin drive fibrogenesis in non-alcoholic fatty liver disease. Gut (2012) 61:1323-9.
Tacke F, Zimmermann HW. Macrophage heterogeneity in liver injury and fibrosis. J Hepatol (2014) 60:1090-6.
Tan Z, Liu Q, Jiang R, Lv L, Shoto SS, Maillet I, Quesniaux V, Tang J, Zhang W, Sun B, Ryffel B. Interleukin-33 drives hepatic fibrosis through activation of hepatic stellate cells. Cell Mol Immunol (2018) 15(4): 388–398.
Vinas O, Bataller R, Sancho-Bru P, Ginès P, Berenguer C, Enrich C, Nicolás JM, Ercilla G, Gallart T, Vives J, Arroyo V, Rodés J. Human hepatic stellate cells show features of antigen-presenting cells and stimulate lymphocyte proliferation. Hepatology. (2003) 38:919–929.
Wehr A, Baeck C, Heymann F, Niemietz PM, Hammerich L, Martin C, Zimmermann HW, Pack O, Gassler N, Hittatiya K, Ludwig A, Luedde T, Trautwein C, Tacke F. Chemokine receptor CXCR6-dependent hepatic NK T Cell accumulation promotes inflammation and liver fibrosis. J Immunol (2013) 190:5226-36.
Wynn TA. Fibrotic disease and the T(H)1/T(H)2 paradigm. Nat Rev Immunol (2004) 4:583-594.
Zimmermann HW, Seidler S, Nattermann J, Gassler N, Hellerbrand C, Zernecke A, Tischendorf JJ, Luedde T, Weiskirchen R, Trautwein C, Tacke F. Functional contribution of elevated circulating and hepatic non-classical CD14CD16 monocytes to inflammation and human liver fibrosis. PLoS One (2010) 5:e11049.